EC 3.13.1.3: 2'-hydroxybiphenyl-2-sulfinate desulfinase (BRENDA)
Reaction: 2'-hydroxybiphenyl-2-sulfinate + H2O = 2-Hydroxybiphenyl + sulfite
Class: Hydrolases > Acting on carbon-sulfur bonds > Acting on carbon-sulfur bonds (only sub-subclass identified to date)
Synonyms: 2'-hydroxybiphenyl-2-sulfinate desulfinase, 2'-hydroxybiphenyl-2-sulfinic acid desulfinase, 2-(2'-hydroxyphenyl)benzene sulfinate desulfinase, 2-(2'-hydroxyphenyl)benzene sulfinate hydrolase, 2-(2'-hydroxyphenyl)benzenesulfinate desulfinase, 2-(2-hydroxyphenyl)benzenesulfinate:H2O hydrolase, Desulfinase, DszB, gene dszB-encoded hydrolase, hydrolase, 2,(2'-hydroxyphenyl)benzene sulfinate, TdsB
MetaCyc pathways: dibenzothiophene desulfurization

Protein:
- Paenibacillus sp., Paenibacillus sp. A11-2, Rhodococcus erythropolis, Rhodococcus erythropolis IGTS8 / ATCC 53968, Rhodococcus erythropolis KA2-5-1 [Konishi 2003, Watkins 2003, Nakayama 2002, Lee 2006]
- IGTS8; Rhodococcus sp., Rhodococcus sp. IGTS8 [Lee 2004]
- gene dszB; Pseudomonas putida, Pseudomonas putida CECT 5279 [Calzada 2009]
- strain IGT8, ATCC 53968; Rhodococcus rhodochrous, Rhodococcus rhodochrous IGTS8 / ATCC 53968 [Oldfield 1997]
- strains DS-3, IGTS8, and KA 2-5-1, gene dszB; Rhodococcus erythropolis [Li 2008]
- dszB (P54997) (strain KA2-5-1); Rhodococcus erythropolis, Rhodococcus erythropolis IGTS8 / ATCC 53968 [Ohshiro 2007]
- Q6WE14; Rhodococcus erythropolis, Rhodococcus erythropolis IGTS8 [Geronimo 2017, Yu 2019]

Reaction and mechanism:
- 2'-hydroxybiphenyl-2-sulfinate + H2O = 2-hydroxybiphenyl + sulfite (Cys26 is essential for activity); Rhodococcus erythropolis [Nakayama 2002]

Natural substrates and products:
- 2'-hydroxybiphenyl-2-sulfinate + H2O -> 2-hydroxybiphenyl + sulfite; Rhodococcus erythropolis, Rhodococcus erythropolis KA2-5-1 [Nakayama 2002]
- 2'-hydroxybiphenyl-2-sulfinate + H2O -> 2-hydroxybiphenyl + sulfite (the enzyme is involved in biodesulfurization, an option for enzymatically removing sulfur from the recalcitrant thiophenic derivatives that comprise the majority of organosulfur compounds remaining in hydrotreated petroleum products); Rhodococcus erythropolis [Geronimo 2017]
- 2-(2'-hydroxyphenyl)benzenesulfinate + H2O -> 2-hydroxybiphenyl + sulfite (final step of the desulfurozation of dibenzothiophene); Rhodococcus erythropolis, Rhodococcus erythropolis IGTS8 / ATCC 53968 [Watkins 2003]
- 2-(2'-hydroxyphenyl)benzenesulfinate + H2O => 2-hydroxybiphenyl + sulfite (final step of the desulfurozation of dibenzothiophene); Paenibacillus sp., Paenibacillus sp. A11-2 [Konishi 2003]
- 2-hydroxybiphenyl + sulfite -> 2'-hydroxybiphenyl-2-sulfinate + H2O; Pseudomonas putida, Pseudomonas putida CECT 5279 [Calzada 2009]
- 2-hydroxybiphenyl + sulfite -> 2'-hydroxybiphenyl-2-sulfinate + H2O (the microbial conversion of DBT into 2-HBP is accomplished by the 4S pathway, consisting of two monooxygenases, DszC and DszA, and one desulfinase, DszB, which are encoded by the dsz operon); Rhodococcus erythropolis [Li 2008]

Substrates and products:
- no activity with xanthene, 2-hydroxydiphenylmetane, 2-methoxybiphenyl, phenylhydroquinone, 2-biphenyl carboxylic acid, 2-amino-4-phenylphenol; Rhodococcus erythropolis, Rhodococcus erythropolis IGTS8 / ATCC 53968 [Watkins 2003]
- 2'-hydroxybiphenyl-2-sulfinate + H2O -> 2-hydroxybiphenyl + sulfite; Rhodococcus erythropolis, Rhodococcus erythropolis IGTS8 / ATCC 53968, Rhodococcus erythropolis IGTS8 [Lee 2006, Ohshiro 2007, Yu 2019]
- 2'-hydroxybiphenyl-2-sulfinate + H2O -> 2-hydroxybiphenyl + sulfite (electrophilic aromatic substitution mechanism. The catalytic cysteine in the enzyme DszB (C27) acts as a proton donor. The nascent ionized C27 at the transition state is stabilized by H60, whose charge is modulated by hydrogen bond interaction with S25); Rhodococcus erythropolis [Geronimo 2017]
- 2'-hydroxybiphenyl-2-sulfinate + H2O -> 2-hydroxybiphenyl + sulfite (highly specific for); Rhodococcus erythropolis, Rhodococcus erythropolis KA2-5-1 [Nakayama 2002]
- 2-(2'-hydroxyphenyl)benzenesulfinate + H2O -> 2-hydroxybiphenyl + sulfite; Rhodococcus rhodochrous, Rhodococcus rhodochrous IGTS8 / ATCC 53968 [Oldfield 1997]
- 2-(2'-hydroxyphenyl)benzenesulfinate + H2O -> 2-hydroxybiphenyl + sulfite (specific for); Rhodococcus erythropolis, Rhodococcus erythropolis IGTS8 / ATCC 53968 [Watkins 2003]
- 2-(2'-hydroxyphenyl)benzenesulfinate + H2O => 2-hydroxybiphenyl + sulfite; Paenibacillus sp., Paenibacillus sp. A11-2 [Konishi 2003]
- 2-(2'-hydroxyphenyl)ethene-1-sulfinate + H2O -> o-hydroxystyrene + sulfite; Paenibacillus sp., Paenibacillus sp. A11-2 [Konishi 2003]
- 2-(2-hydroxyphenyl)benzenesulfinate + H2O -> 2-hydroxybiphenyl + sulfite; Rhodococcus sp., Rhodococcus sp. IGTS8 [Lee 2004]
- 2-hydroxybiphenyl + sulfite -> 2'-hydroxybiphenyl-2-sulfinate + H2O; Rhodococcus erythropolis [Li 2008]
- 2-phenylbenzenesulfinate + H2O -> biphenyl + sulfite; Rhodococcus erythropolis, Rhodococcus erythropolis KA2-5-1 [Nakayama 2002]

Cofactors:
- no cofactor required; Rhodococcus erythropolis [Nakayama 2002]
- no cofactors required; Paenibacillus sp. [Konishi 2003]

Metals and ions:
- no metal ions required; Rhodococcus erythropolis [Nakayama 2002]

Activators (+):
- no activation by metal ions; Rhodococcus erythropolis [Watkins 2003, Nakayama 2002]
- Ca2+ (10% activation at 0.1 mM); Rhodococcus erythropolis [Watkins 2003]
- Mg2+ (1.23fold activation at 1 mM); Paenibacillus sp. [Konishi 2003]

Inhibitors (-):
- no inhibition by 1,10-phenanthroline and EDTA, no inhibition by Co2+, Ca2+, and Mg2+, no inhibition by biphenyl, 2-methylbiphenyl, and 2-methoxybiphenyl; Paenibacillus sp. [Konishi 2003]
- no inhibition by product sulfite, no inhibition by chelating agents EDTA, 1,10-phenanthroline, and 8-hydroxyquinone; Rhodococcus erythropolis [Nakayama 2002]
- no product inhibition, no inhibition by Mn2+, Mg2+, and Ca2; Rhodococcus erythropolis [Watkins 2003]
- 1,8-naphthosultam; Rhodococcus erythropolis [Yu 2019]
- 2',2-biphenol; Rhodococcus erythropolis [Yu 2019]
- 2,2'-Dihydroxybiphenyl (competitive); Rhodococcus erythropolis [Nakayama 2002]
- 2,3-Dihydroxybiphenyl (competitive); Rhodococcus erythropolis [Nakayama 2002]
- 2-Hydroxybiphenyl; Rhodococcus erythropolis [Yu 2019]
- 2-Hydroxybiphenyl (30% inhibition at 5 mM, the OH-group is important for the inhibitory effect); Paenibacillus sp. [Konishi 2003]
- 2-Hydroxybiphenyl (competitive, product inhibition); Rhodococcus erythropolis [Nakayama 2002]
- Ag+ (strong inhibition at 1 mM); Rhodococcus erythropolis [Nakayama 2002]
- Co2+ (18% inhibition at 0.1 mM); Rhodococcus erythropolis [Watkins 2003]
- Cu2+ (67% inhibition at 1 mM); Paenibacillus sp. [Konishi 2003]
- Cu2+ (95% inhibition at 0.1 mM); Rhodococcus erythropolis [Watkins 2003]
- Cu2+ (strong inhibition at 1 mM); Rhodococcus erythropolis [Nakayama 2002]
- DTNB (86% inhibition at 0.1 mM); Paenibacillus sp. [Konishi 2003]
- DTNB (complete inhibition at 0.01 mM after 10 min); Rhodococcus erythropolis [Watkins 2003]
- DTNB (strong inhibition at 1 mM); Rhodococcus erythropolis [Nakayama 2002]
- Fe2+ (11% inhibition at 0.1 mM); Rhodococcus erythropolis [Watkins 2003]
- Fe2+ (44% inhibition at 1 mM); Paenibacillus sp. [Konishi 2003]
- Hg2+ (strong inhibition at 1 mM); Rhodococcus erythropolis [Nakayama 2002]
- iodoacetic acid (95% inhibition at 1 mM); Paenibacillus sp. [Konishi 2003]
- Mn2+ (71% inhibition at 1 mM); Paenibacillus sp. [Konishi 2003]
- N-bromosuccimide (complete inhibition at 0.01 mM after 10 min); Rhodococcus erythropolis [Watkins 2003]
- N-ethylmaleimide (complete inhibition at 1 mM); Paenibacillus sp. [Konishi 2003]
- N-ethylmaleimide (strong inhibition at 1 mM); Rhodococcus erythropolis [Nakayama 2002]
- Ni2+ (24% inhibition at 1 mM); Paenibacillus sp. [Konishi 2003]
- o-hydroxystyrene (product inhibition, 80% inhibition at 5 mM, the OH-group is important for the inhibitory effect); Paenibacillus sp. [Konishi 2003]
- p-chloromercuribenzoate (92% inhibition at 0.1 mM); Paenibacillus sp. [Konishi 2003]
- p-chloromercuribenzoate (strong inhibition at 1 mM); Rhodococcus erythropolis [Nakayama 2002]
- phenylglyoxal hydrate (19% inhibition at 0.01 mM after 10 min); Rhodococcus erythropolis [Watkins 2003]
- pyridoxal-5-phosphate (38% inhibition at 0.01 mM after 10 min); Rhodococcus erythropolis [Watkins 2003]
- Tetranitromethane (complete inhibition at 0.01 mM after 10 min); Rhodococcus erythropolis [Watkins 2003]
- Zn2+ (50% inhibition at 0.1 mM); Rhodococcus erythropolis [Watkins 2003]
- Zn2+ (98% inhibition at 1 mM); Paenibacillus sp. [Konishi 2003]

Ki:
- 0.25 mM for 2-Hydroxybiphenyl (pH 7.0, 28°C, recombinant enzyme); Rhodococcus erythropolis [Nakayama 2002]
- 0.4 mM for 2,3-Dihydroxybiphenyl (pH 7.0, 28°C, recombinant enzyme); Rhodococcus erythropolis [Nakayama 2002]
- 2 mM for 2,2'-Dihydroxybiphenyl (pH 7.0, 28°C, recombinant enzyme); Rhodococcus erythropolis [Nakayama 2002]

KM:
- 0.0009 mM for 2-(2'-hydroxyphenyl)benzenesulfinate (pH 7.4, 35°C); Rhodococcus erythropolis [Watkins 2003]
- 0.0056 mM for 2'-hydroxybiphenyl-2-sulfinate (mutant Y63F, pH 7.0, 28°C); Rhodococcus erythropolis [Ohshiro 2007]
- 0.0082 mM for 2'-hydroxybiphenyl-2-sulfinate (pH 7.0, 28°C); Rhodococcus erythropolis [Nakayama 2002]
- 0.0082 mM for 2'-hydroxybiphenyl-2-sulfinate (wild-type, pH 7.0, 28°C); Rhodococcus erythropolis [Ohshiro 2007]
- 0.0098 mM for 2'-hydroxybiphenyl-2-sulfinate (mutant Y63F/Q65H, pH 7.0, 28°C); Rhodococcus erythropolis [Ohshiro 2007]
- 0.0556 mM for 2'-hydroxybiphenyl-2-sulfinate (mutant Y63S, pH 7.0, 28°C); Rhodococcus erythropolis [Ohshiro 2007]
- 0.062 mM for 2-phenylbenzenesulfinate (pH 7.0, 28°C); Rhodococcus erythropolis [Nakayama 2002]
- 0.33 mM for 2-(2-hydroxyphenyl)benzenesulfinate (pH 7.0, 50°C); Paenibacillus sp. [Konishi 2003]

Specific activity:
- desulfurization activity in strain CECT5279 over time in vivo; Pseudomonas putida [Calzada 2009]
- 0.00046 µmol/min/mg (purified enzyme); Rhodococcus erythropolis [Watkins 2003]
- 0.139 µmol/min/mg (purified enzyme); Paenibacillus sp. [Konishi 2003]
- 0.18 µmol/min/mg (purified native enzyme); Rhodococcus erythropolis [Nakayama 2002]
- 0.207 µmol/min/mg (purified recombinant enzyme); Rhodococcus erythropolis [Nakayama 2002]
- 21 µmol/min/mg (mutant Q65H, pH 7.0, 28°C); Rhodococcus erythropolis [Ohshiro 2007]
- 26.8 µmol/min/mg (wild-type, pH 7.0, 28°C); Rhodococcus erythropolis [Ohshiro 2007]
- 29.2 µmol/min/mg (mutant Y63W, pH 7.0, 28°C); Rhodococcus erythropolis [Ohshiro 2007]
- 34.1 µmol/min/mg (mutant Y63F/Q65H, pH 7.0, 28°C); Rhodococcus erythropolis [Ohshiro 2007]
- 43 µmol/min/mg (mutant Y63F, pH 7.0, 28°C); Rhodococcus erythropolis [Ohshiro 2007]
- 49.1 µmol/min/mg (mutant Y63A, pH 7.0, 28°C); Rhodococcus erythropolis [Ohshiro 2007]
- 61.1 µmol/min/mg (mutant Y63S, pH 7.0, 28°C); Rhodococcus erythropolis [Ohshiro 2007]
- 8.3 µmol/min/mg (mutant Y63K, pH 7.0, 28°C); Rhodococcus erythropolis [Ohshiro 2007]

Function:
- metabolism (the enzyme is involved in biodesulfurization, an option for enzymatically removing sulfur from the recalcitrant thiophenic derivatives that comprise the majority of organosulfur compounds remaining in hydrotreated petroleum products); Rhodococcus erythropolis [Geronimo 2017]

Variants:
- C17S (site-directed mutagenesis of the only cysteine residue results in an completely inactive mutant); Paenibacillus sp. [Konishi 2003]
- C26S (site-directed mutagenesis of the only cysteine residue results in an completely inactive mutant); Rhodococcus erythropolis [Nakayama 2002]
- H60Q (mutation causes an 17fold reduction in the specific activity); Rhodococcus erythropolis [Lee 2006]
- Q65H (increase in thermostability, decrease in catalytic activity); Rhodococcus erythropolis [Ohshiro 2007]
- R70I (inactive mutant mostly exists in the insoluble fraction of the cell extract); Rhodococcus erythropolis [Lee 2006]
- R70K (inactive mutant mostly exists in the insoluble fraction of the cell extract); Rhodococcus erythropolis [Lee 2006]
- Y63A (increase in catalytic activity); Rhodococcus erythropolis [Ohshiro 2007]
- Y63F (increase in catalytic activity, similar thermostability as wild-type); Rhodococcus erythropolis [Ohshiro 2007]
- Y63F/Q65H (increase in thermostability without loss of catalytic activity or affinity for substrate); Rhodococcus erythropolis [Ohshiro 2007]
- Y63K (decrease in activity); Rhodococcus erythropolis [Ohshiro 2007]
- Y63S (affinity for the substrate is about 7-fold lower than that of the wild-type enzyme); Rhodococcus erythropolis [Ohshiro 2007]
- Y63W (activity similar to wild-type); Rhodococcus erythropolis [Ohshiro 2007]

Subunits:
- x * 40000, SDS-PAGE; Rhodococcus erythropolis [Watkins 2003]
- monomer (1 * 39000, SDS-PAGE); Paenibacillus sp. [Konishi 2003]
- monomer (1 * 40000, SDS-PAGE); Rhodococcus erythropolis [Nakayama 2002]

Molecular weight:
- 31000 Da (gel filtration); Paenibacillus sp. [Konishi 2003]
- 39000 Da (1 * 39000, SDS-PAGE); Paenibacillus sp. [Konishi 2003]
- 40000 Da (1 * 40000, SDS-PAGE); Rhodococcus erythropolis [Nakayama 2002]
- 40000 Da (x * 40000, SDS-PAGE); Rhodococcus erythropolis [Watkins 2003]
- 43000 Da (gel filtration); Rhodococcus erythropolis [Nakayama 2002]

pH optimum:
- 7; Rhodococcus erythropolis [Watkins 2003]
- 7.5 (about, recombinant enzyme); Rhodococcus erythropolis [Nakayama 2002]
- 8; Paenibacillus sp. [Konishi 2003]

pH range:
- 6-8.4 (activity decreases sigificantly below pH 6.0 and above pH 8.4); Rhodococcus erythropolis [Watkins 2003]

Temperature optimum:
- 30 °C (assay at); Pseudomonas putida [Calzada 2009]
- 35 °C; Rhodococcus erythropolis [Watkins 2003]
- 35 °C (recombinant enzyme); Rhodococcus erythropolis [Nakayama 2002]
- 55 °C; Paenibacillus sp. [Konishi 2003]

Temperature range:
- 25-50 °C (rapid loss of activity at temperatures higher or lower than the optimum); Rhodococcus erythropolis [Watkins 2003]

pI:
- 5.6-5.9 (isoelectric focusing); Rhodococcus erythropolis [Watkins 2003]

Thermal stability:
- 28 °C (recombinant enzyme, stable); Rhodococcus erythropolis [Nakayama 2002]
- 30 °C (recombinant enzyme, rapid loss of activity above, inactivation after 4 h); Rhodococcus erythropolis [Nakayama 2002]
- 35 °C (30 min, wild-type, almost complete loss of activity, mutant Y63F/Q65H, 90% residual activity); Rhodococcus erythropolis [Ohshiro 2007]
- 40 °C (30 min,mutant Y63F/Q65H, 90% residual activity); Rhodococcus erythropolis [Ohshiro 2007]
- 55 °C (30 min, stable up to); Paenibacillus sp. [Konishi 2003]
- 60 °C (rapid loss of activity); Paenibacillus sp. [Konishi 2003]

Crystal structure:
- crystal structure of DszB and an inactive mutant of DszB in complex with substrate at resolution of 1.8 A or better; Rhodococcus erythropolis [Lee 2006]
- DszB and DszB C27S mutant complexed with biphenyl-2-sulfinic acid are crystallized. The crystals of DszB belong to the orthorhombic P2(1)2(1)2(1) space group, with unit-cell parameters a = 36.7 A, b = 82.6 A, c = 139.6 A, and contain one molecule of DszB in the asymmetric unit. Crystals of DszB C27S complexed with biphenyl-2-sulfinic acid belong to space group C2 with unit-cell parameters a = 153.4 A, b = 45.9 A, c = 112.9 A, beta = 115.93°; Rhodococcus sp. [Lee 2004]

Cloning:
- expression in Escherichia coli; Rhodococcus erythropolis [Ohshiro 2007]
- expression in Escherichia coli BL21, activity of recombinant DszB was comparable to the natively expressed enzyme; Rhodococcus erythropolis [Yu 2019]
- gene dszB, DszB expression pattern in Pseudomonas putida strain CECT5279; Pseudomonas putida [Calzada 2009]
- gene dszB, organized in the dsz operon, DNA and amino acid sequence determination and analysis, genetic organization and expression analysis, recombinant expression in recombinant Rhodococcus erythropolis strain CGMCC 4.1491, that is dsz-deficient; Rhodococcus erythropolis [Li 2008]
- gene dszZ, DNA sequence determination, cooverexpression in Escherichia coli with chaperonin genes groEL and groES at 25°C; Rhodococcus erythropolis [Nakayama 2002]
- gene tdsB, DNA sequence determination, overexpression in Escherichia coli BL21 (DE3); Paenibacillus sp. [Konishi 2003]

Purification:
- 1600fold; Rhodococcus erythropolis [Watkins 2003]
- native enzyme from strain A11-2 63fold; Paenibacillus sp. [Konishi 2003]
- recombinant 7.8fold from Escherichia coli, and native from strain KA2-5-1 160fold, to homogeneity; Rhodococcus erythropolis [Nakayama 2002]

Application:
- environmental protection, the enzyme is useful in biodesulfurization, in which microorganisms selectively remove sulfur atoms from organosulfur compounds, a viable technology to complement the traditional hydrodesulfurization of fuels; Rhodococcus erythropolis, Pseudomonas putida [Li 2008, Calzada 2009]
- energy production (the enzyme is useful in biodesulfurization, in which microorganisms selectively remove sulfur atoms from organosulfur compounds, a viable technology to complement the traditional hydrodesulfurization of fuels); Rhodococcus erythropolis, Pseudomonas putida [Li 2008, Calzada 2009]

Names used:
- 2'-hydroxybiphenyl-2-sulfinate desulfinase; Rhodococcus erythropolis [Nakayama 2002]
- 2'-hydroxybiphenyl-2-sulfinic acid desulfinase; Rhodococcus erythropolis [Lee 2006]
- 2-(2'-hydroxyphenyl)benzene sulfinate desulfinase; Paenibacillus sp. [Konishi 2003]
- 2-(2'-hydroxyphenyl)benzenesulfinate desulfinase; Rhodococcus erythropolis [Watkins 2003]
- Desulfinase; Rhodococcus erythropolis, Pseudomonas putida [Li 2008, Calzada 2009]
- DszB; Rhodococcus rhodochrous, Rhodococcus erythropolis, Rhodococcus sp., Pseudomonas putida [Oldfield 1997, Nakayama 2002, Lee 2004, Lee 2006, Li 2008, Calzada 2009, Geronimo 2017, Yu 2019]
- TdsB; Paenibacillus sp. [Konishi 2003]

References:
[Oldfield 1997] Oldfield, C.; Pogrebinsky, O.; Simmonds, J.; Olson, E.S.; Kulpa, C.F. Elucidation of the metabolic pathway for dibenzothiophene desulphurization by Rhodococcus sp. strain IGTS8 (ATCC 53968) (1997), Microbiology, 143, 2961-2973.
[Konishi 2003] Konishi, J.; Maruhashi, K. 2-(2'-Hydroxyphenyl)benzene sulfinate desulfinase from the thermophilic desulfurizing bacterium Paenibacillus sp. strain A11-2: purification and characterization (2003), Appl. Microbiol. Biotechnol., 62, 356-361.
[Watkins 2003] Watkins, L.M.; Rodriguez, R.; Schneider, D.; Broderick, R.; Cruz, M.; Chambers, R.; Ruckman, E.; Cody, M.; Mrachko, G.T. Purification and characterization of the aromatic desulfinase, 2-(2'-hydroxyphenyl)benzenesulfinate desulfinase (2003), Arch. Biochem. Biophys., 415, 14-23.
[Nakayama 2002] Nakayama, N.; Matsubara, T.; Ohshiro, T.; Moroto, Y.; Kawata, Y.; Koizumi, K.; Hirakawa, Y.; Suzuki, M.; Maruhashi, K.; Izumi, Y.; Kurane, R. A novel enzyme, 2'-hydroxybiphenyl-2-sulfinate desulfinase (DszB), from a dibenzothiophene-desulfurizing bacterium Rhodococcus erythropolis KA2-5-1: gene overexpression and enzyme characterization (2002), Biochim. Biophys. Acta, 1598, 122-130.
[Lee 2004] Lee, W.C.; Ohshiro, T.; Matsubara, T.; Izumi, Y.; Tanokura, M. Crystallization and preliminary x-ray analyses of desulfurization enzyme DszB and its C27S mutant complexed with biphenyl-2-sulfinic acid (2004), Acta Crystallogr. Sect. D, D60, 1636-1638.
[Lee 2006] Lee, W.C.; Ohshiro, T.; Matsubara, T.; Izumi, Y.; Tanokura, M. Crystal structure and desulfurization mechanism of 2'-hydroxybiphenyl-2-sulfinic acid desulfinase (2006), J. Biol. Chem., 281, 32534-32539.
[Ohshiro 2007] Ohshiro, T.; Ohkita, R.; Takikawa, T.; Manabe, M.; Lee, W.C.; Tanokura, M.; Izumi, Y. Improvement of 2-hydroxybiphenyl-2-sulfinate desulfinase, an enzyme involved in the dibenzothiophene desulfurization pathway, from Rhodococcus erythropolis KA2-5-1 by site-directed mutagenesis (2007), Biosci. Biotechnol. Biochem., 71, 2815-2821.
[Li 2008] Li, G.Q.; Li, S.S.; Zhang, M.L.; Wang, J.; Zhu, L.; Liang, F.L.; Liu, R.L.; Ma, T. Genetic rearrangement strategy for optimizing the dibenzothiophene biodesulfurization pathway in Rhodococcus erythropolis (2008), Appl. Environ. Microbiol., 74, 971-976.
[Calzada 2009] Calzada, J.; Zamarro, M.T.; Alcon, A.; Santos, V.E.; Diaz, E.; Garcia, J.L.; Garcia-Ochoa, F. Analysis of dibenzothiophene desulfurization in a recombinant Pseudomonas putida strain (2009), Appl. Environ. Microbiol., 75, 875-877.
[Geronimo 2017] Geronimo, I.; Nigam, S.R.; Payne, C.M. Desulfination by 2-hydroxybiphenyl-2-sulfinate desulfinase proceeds via electrophilic aromatic substitution by the cysteine-27 proton (2017), Chem. Sci., 8, 5078-5086 .
[Yu 2019] Yu, Y.; Mills, L.C.; Englert, D.L.; Payne, C.M. Inhibition mechanisms of Rhodococcus erythropolis 2-hydroxybiphenyl-2-sulfinate desulfinase (DszB) (2019), J. Phys. Chem. B, 123, 9054-9065 .